Causal activity model. Organism: Mus musculus.

1. mitochondrial transcription factor activity, enabled by Tfam [direct assay: PMID 2628167]
   occurs in: mitochondrion [PMID 2628167]
   part of: mitochondrial transcription [PMID 2628167]

2. mitochondrial promoter sequence-specific DNA binding, enabled by Tfam [direct assay: PMID 2628167]
   occurs in: mitochondrion [PMID 2628167]
   part of: mitochondrial transcription [PMID 2628167]

Gene products: Tfam

Model: Tfam (Mouse)
1/9/2019; replaced GO:0001144 with GO:0034246 (term merge)